Pathway figure: Emerging Roles for SIRT5 in Metabolism and Cancer
Paper: Emerging Roles for SIRT5 in Metabolism and Cancer. Lauren R. Bringman-Rodenbarger, et al. Antioxid Redox Signal. 2018 Mar 10;28(8):677-690. PMC5824490, FIG. 6.
Automatic matches of the figure's words to Homo sapiens gene names (unchecked): IMPACT, G6PD, GSR, SOD1

Caption: SIRT5 promotes ROS detoxification via SOD1 and the pentose phosphate pathway. SIRT5 desuccinylates SOD1 and deglutarylates G6PD, activating both enzymes. Figures were produced using material from Servier Medical Art (www.servier.com). 6-G-P, 6-phosphogluconate; G-6-P, glyceraldehyde-6-phosphate; G6PD, glucose-6-phosphate dehydrogenase; GSH, glutathione; GSR, glutathione reductase; GSSG, oxidized glutathione; NADP/NADPH, nicotinamide adenine dinucleotide phosphate; R-5-P, ribose 5 phosphate; R5PI, ribulose 5 phosphate isomerase; ROS, reactive oxygen species; SOD1, superoxide dismutase 1.
